Curated chemical-gene interactions, Comparative Toxicogenomics Database
Organism: Homo sapiens

The compound results in increased activity of mRNA:
- MIR186 (PMID 34291859)

Interactions in context:
- [the compound results in increased activity of MIR186 mRNA] which results in increased expression of CDH1 protein (PMID 34291859)
- RAB27A protein inhibits the reaction [[the compound results in increased activity of MIR186 mRNA] which results in increased expression of CDH1 protein] (PMID 34291859)
- RAB27B protein promotes the reaction [RAB27A protein inhibits the reaction [[the compound results in increased activity of MIR186 mRNA] which results in increased expression of CDH1 protein]] (PMID 34291859)
- [the compound results in increased activity of MIR186 mRNA] which results in decreased phosphorylation of MAPK1 protein (PMID 34291859)
- RAB27A protein inhibits the reaction [[the compound results in increased activity of MIR186 mRNA] which results in decreased phosphorylation of MAPK1 protein] (PMID 34291859)
- RAB27B protein promotes the reaction [RAB27A protein inhibits the reaction [[the compound results in increased activity of MIR186 mRNA] which results in decreased phosphorylation of MAPK1 protein]] (PMID 34291859)
- [the compound results in increased activity of MIR186 mRNA] which results in decreased phosphorylation of MAPK3 protein (PMID 34291859)
- RAB27A protein inhibits the reaction [[the compound results in increased activity of MIR186 mRNA] which results in decreased phosphorylation of MAPK3 protein] (PMID 34291859)
- RAB27B protein promotes the reaction [RAB27A protein inhibits the reaction [[the compound results in increased activity of MIR186 mRNA] which results in decreased phosphorylation of MAPK3 protein]] (PMID 34291859)
- [the compound results in increased activity of MIR186 mRNA] which binds to RAB27A 3' UTR (PMID 34291859)
- [[the compound results in increased activity of MIR186 mRNA] which binds to RAB27A 3' UTR] which results in decreased expression of RAB27A mRNA (PMID 34291859)
- [the compound results in increased activity of MIR186 mRNA] which binds to RAB27B 3' UTR (PMID 34291859)
- [[the compound results in increased activity of MIR186 mRNA] which binds to RAB27B 3' UTR] which results in decreased expression of RAB27B mRNA (PMID 34291859)
- [the compound results in increased activity of MIR186 mRNA] which results in decreased expression of RAB27A mRNA (PMID 34291859)
- [the compound results in increased activity of MIR186 mRNA] which results in decreased expression of RAB27A protein (PMID 34291859)
- [the compound results in increased activity of MIR186 mRNA] which results in decreased expression of RAB27B mRNA (PMID 34291859)
- [the compound results in increased activity of MIR186 mRNA] which results in decreased expression of RAB27B protein (PMID 34291859)
- [the compound results in increased activity of MIR186 mRNA] which results in decreased expression of VIM protein (PMID 34291859)
- [the compound results in increased activity of MIR186 mRNA] which results in decreased phosphorylation of PIK3R1 protein (PMID 34291859)
- RAB27A protein inhibits the reaction [[the compound results in increased activity of MIR186 mRNA] which results in decreased expression of VIM protein] (PMID 34291859)
- RAB27A protein inhibits the reaction [[the compound results in increased activity of MIR186 mRNA] which results in decreased phosphorylation of PIK3R1 protein] (PMID 34291859)
- RAB27B protein promotes the reaction [RAB27A protein inhibits the reaction [[the compound results in increased activity of MIR186 mRNA] which results in decreased expression of VIM protein]] (PMID 34291859)
- RAB27B protein promotes the reaction [RAB27A protein inhibits the reaction [[the compound results in increased activity of MIR186 mRNA] which results in decreased phosphorylation of PIK3R1 protein]] (PMID 34291859)

Effects on cell and tissue processes:
- [the compound results in increased activity of MIR186 mRNA] which results in increased negative regulation of cell migration, in Urinary Bladder, Cell Line, Tumor (PMID 34291859)
- RAB27A protein inhibits the reaction [[the compound results in increased activity of MIR186 mRNA] which results in increased negative regulation of cell migration], in Urinary Bladder, Cell Line, Tumor (PMID 34291859)
- RAB27B protein promotes the reaction [RAB27A protein inhibits the reaction [[the compound results in increased activity of MIR186 mRNA] which results in increased negative regulation of cell migration]], in Urinary Bladder, Cell Line, Tumor (PMID 34291859)
- [the compound results in increased activity of MIR186 mRNA] which results in increased negative regulation of cell population proliferation, in Urinary Bladder, Cell Line, Tumor (PMID 34291859)
- [the compound results in increased activity of MIR186 mRNA] which results in increased negative regulation of epithelial to mesenchymal transition, in Urinary Bladder, Cell Line, Tumor (PMID 34291859)
- RAB27A protein inhibits the reaction [[the compound results in increased activity of MIR186 mRNA] which results in increased negative regulation of epithelial to mesenchymal transition], in Urinary Bladder, Cell Line, Tumor (PMID 34291859)
- RAB27B protein promotes the reaction [RAB27A protein inhibits the reaction [[the compound results in increased activity of MIR186 mRNA] which results in increased negative regulation of epithelial to mesenchymal transition]], in Urinary Bladder, Cell Line, Tumor (PMID 34291859)
- [the compound results in increased activity of MIR186 mRNA] which results in increased negative regulation of p38MAPK cascade, in Urinary Bladder, Cell Line, Tumor (PMID 34291859)
- RAB27A protein inhibits the reaction [[the compound results in increased activity of MIR186 mRNA] which results in increased negative regulation of p38MAPK cascade], in Urinary Bladder, Cell Line, Tumor (PMID 34291859)
- RAB27B protein promotes the reaction [RAB27A protein inhibits the reaction [[the compound results in increased activity of MIR186 mRNA] which results in increased negative regulation of p38MAPK cascade]], in Urinary Bladder, Cell Line, Tumor (PMID 34291859)

Compound: Oligoribonucleotides, Antisense (MeSH D020320)
